# hsa-miR-155-5p (part 1 of 2)

Organism: Homo sapiens
Source: miRTarBase
Content: experimentally tested microRNA to target interactions; genes are those of the organism named

Repressed targets with strong evidence (186):
- AGO4: Reporter assay;Other; PMID 20584899
- AGTR1: Luciferase reporter assay, Reporter assay (site UUCACUACCAAAUGAGCAUUAG, UUCACUACCAAAUGAGCCUUAG); Luciferase reporter assay; Luciferase reporter assay, Real time PCR, Reporter assay (site UUCACUACCAAAUGAGCAUUAG, UUCACUACCAAAUGAGCCUUAG); Luciferase reporter assay, qRT-PCR, Quantitative proteomic approach, Western blot (site CUUACGACCAAAGGACCAUUCA); Luciferase reporter assay, qRT-PCR, Western blot, Reporter assay (site UUCACUACCAAAUGAGCAUUAG); Luciferase reporter assay, Northern blot, qRT-PCR, Western blot; Luciferase reporter assay, Real time PCR, qRT-PCR, Quantitative proteomic approach, Western blot, Northern blot, Other, Reporter assay; PMID 17668390, 19177201, 17588946, 20735984, 16675453, 21310411, 22664914, 20026422
- ANAPC16: Reporter assay;Other; PMID 20584899
- ANXA2: Immunocytochemistry, Immunohistochemistry, In situ hybridization, Luciferase reporter assay, Microarray, qRT-PCR, Western blot; PMID 24604078
- APAF1: Reporter assay;Other; PMID 20584899
- APC: Luciferase reporter assay, Western blot (site UUUCUUCAGCUUCUAUGCAUUAAG); Luciferase reporter assay, qRT-PCR, Western blot (site UUCUUCAGCUUCUAUGCAUUAAG, UUCUUCAGCUUCUAUGGUAAUAG); Luciferase reporter assay, Western blot (site UUCUUCAGCUUCUAUGCAUUAAG, UUCUU  CAGCUUCUAUGCA CCCC G); PMID 19136465, 23796566, 22610915
- ARID2: Luciferase reporter assay (site AGCAGAUGAAAUAGAAGCAUUAAA, CUGUGGUGUCCUAGAAGCAUUAU); Reporter assay;Other; PMID 18367535, 20584899
- ARL15: Reporter assay;Other; PMID 20584899
- ARMC2: Reporter assay;Other; PMID 20584899
- BACH1: Luciferase reporter assay, Microarray, qRT-PCR; Luciferase reporter assay, Reporter assay (site UGGCAUCAGUGAUUAACACUGGCAGCAUUA, ACCUAUAAACAGUUUAGCAUUAA); qRT-PCR, Luciferase reporter assay; Luciferase reporter assay (site ACCUAUAAACAGUUUAGCAUUAA, AAUUUCUUAAAAUUUAGCAUUAC); Immunohistochemistry, In situ hybridization, Luciferase reporter assay, Microarray, qRT-PCR, Western blot (site ACCUAUAAACAGUUUAGCAUUAA, AAUUUCUUAAAAUUUAGCAUUAC); Reporter assay;Other; Luciferase reporter assay, Western blotting, qRT-PCR (site AUUCAUGAACAGUUUAGCAUUAA); PMID 19193853, 17881434, 18299402, 18367535, 21541331, 20584899, 37371773
- BCL10: Luciferase reporter assay, Western blotting, qRT-PCR, ELISA (site CAGCAGCAAAUUUUCAGCAUUAA); PMID 32042774
- BCL6: Luciferase reporter assay (site GGCUGUGUCUAAACUGCAUUAG, GGCUGUGUCUAAACUCGUAUAG); qRT-PCR, Western blot; PMID 23041630, 26986233
- BDNF: Luciferase reporter assay, Western blotting, qRT-PCR (site UUAUUGAAAAAAAUUGGCAUUA); PMID 33511575
- BRPF3: Proteomics, Western blot; PMID 17668390
- C3orf18: Reporter assay;Other; Reporter assay;Western blot; PMID 21036908, 20584899
- CARD11: Reporter assay;Other; PMID 20584899
- CARHSP1: Reporter assay;Other; PMID 20584899
- CASP3: Luciferase reporter assay; PMID 26574931
- CCN1: Luciferase reporter assay, qRT-PCR, Western blot; Microarray, qRT-PCR, Luciferase reporter assay, Western blot; PMID 20452491, 24705102
- CCND1: Luciferase reporter assay, Western blot (site CUGUUGUAAGAAUAGGCAUUAACACAAAGG, CUGUUGUAAGAAUAG  ACACAAAGG); Flow, Luciferase reporter assay, qRT-PCR, Western blot (site CUGUUGUAAGAAUAGGCAUUAACA, CUGUUGUAAGAAUAGAGCAGCUCA); PMID 22858023, 26955820
- CCND2 (cyclin D2): qRT-PCR, Western blot; PMID 26986233
- CD68: Western blot; PMID 21030878
- CEBPB: Luciferase reporter assay (site AUCUUUUCCGUUUCAAGCAUUAA); Microarray, qRT-PCR, Western blot; Luciferase reporter assay, qRT-PCR, Western blot (site AUCUUUUCCGUUUCAAGCAUUAA); Luciferase reporter assay, qRT-PCR (site AAUCUUUUCCGUUUCAAGCAUUAA); Luciferase reporter assay (site UUUUCCGUUUCAAGCAUUAAGAACACUUUUAAUAAAC); ELISA, Immunoblot, Immunocytochemistry, Immunofluorescence, Luciferase reporter assay, qRT-PCR (site AUCUUUUCCGUUUCAAGCAUUAA); Western blot (site ACCUUUUCCGUUUCGAGCAUUAA); Chip, ELISA, Luciferase reporter assay, QRTPCR, Western blot; Luciferase reporter assay, Microarray, qRT-PCR, Western blot, pSILAC, ELISA, Immunoblot, Immunocytochemistry, Immunofluorescence, Other, Proteomics, Chip, QRTPCR, HITS-CLIP; PMID 18367535, 19193853, 20427544, 21813606, 19596814, 19887047, 23749759, 23612310, 20029422
- CEP41: Reporter assay;Other; PMID 20584899
- CEP83: Reporter assay;Other; PMID 20584899
- CIAPIN1: Reporter assay;Other; PMID 20584899
- CKAP5: Luciferase reporter assay, qRT-PCR, Western blot; PMID 21799781
- CLDN1: Immunocytochemistry, Immunohistochemistry, In situ hybridization, Luciferase reporter assay, Microarray, qRT-PCR, Western blot; PMID 24604078
- CSF1R: ELISA, Luciferase reporter assay, qRT-PCR, Western blot (site AGCATTAA); Luciferase reporter assay, qRT-PCR; ELISA, Luciferase reporter assay, qRT-PCR, Western blot, Other; PMID 21355095, 24198819, 20584899
- CSNK1A1: Luciferase reporter assay (site AUCCUUAGGACUCUGCAUUAA, AUCCUUAGGACUCUGCAUGCA); Reporter assay;Other; PMID 22350414, 20584899
- CXCL8: Western blot; PMID 21030878
- CYP2U1: Reporter assay;Other; PMID 20584899
- DCUN1D2: Reporter assay;Other; PMID 20584899
- DET1: Luciferase reporter assay (site CCUGUGGGAAUGCCCAGCAUUAAU, UGCUGUGAAGAUGAAAGCAUUAGA); Reporter assay;Other; ChIP-seq, Western blot, Luciferase reporter assay; PMID 18367535, 20584899, 26497687
- DHX40: Reporter assay;Other; PMID 20584899
- DOCK1: Immunocytochemistry, Immunohistochemistry, In situ hybridization, Luciferase reporter assay, Microarray, qRT-PCR, Western blot; PMID 24604078
- E2F2: Reporter assay;Other; Immunohistochemistry, Luciferase reporter assay, qRT-PCR, Western blot (site TTTAGAAAAGTTTGTAGCATTAAGCTGG, TTTAGAAAAGTTTGTTGGAATTAGCTGG); PMID 20584899, 26967247
- EDN1: Luciferase reporter assay; PMID 19783678
- EGFR: Proteomics, luciferasereporterassay, westernblotting, qrt-pcr, microarray; PMID 33474615
- ETS1: Luciferase reporter assay, qRT-PCR, Western blot (site AUGUUGAGCUAAGAAGCAUUAAG, ACUCUGGGUUUUACAGCAUUAAC); Luciferase reporter assay, Northern blot, qRT-PCR, Western blot, Reporter assay;Western blot;qRT-PCR (site AGAAUCGAGCAUUAA); Reporter assay;Other; qRT-PCR, Western blot; PMID 18950466, 21310411, 20584899, 23616573
- EXOSC2: Reporter assay;Other; PMID 20584899
- FADD (Fas associated via death domain): GFP reporter assay, Immunohistochemistry, In situ hybridization, Luciferase reporter assay, Microarray, qRT-PCR, Western blot (site UGCCCCUGCAGUUGGCAG, UGCCCCUGCAGUUCCGTG); GFP reporter assay, Immunohistochemistry, In situ hybridization, Luciferase reporter assay, Microarray, qRT-PCR, Western blot, Other; PMID 21706480, 19650740
- FAM135A: Reporter assay;Other; PMID 18950466
- FAM177A1: Reporter assay;Other; PMID 20584899
- FAM199X: Reporter assay;Other; PMID 20584899
- FAM91A1: Reporter assay;Other; PMID 20584899
- FBXW7: Luciferase reporter assay, qRT-PCR; PMID 27904771
- FGF7: Luciferase reporter assay (site UUAUGUUUGUUUUAAGACACUGCAUUAAA, UUUUUUCCUAUGGUUACAGCAUUAAA); Luciferase reporter assay; Luciferase reporter assay, Other, Proteomics, Microarray; PMID 19701459, 19177201, 20026422
- FOS: ChIP, mRNA decay, qRT-PCR, Western blot; PMID 27513856
- FOXO3: qRT-PCR, Luciferase reporter assay, Western blot (site ATGAACTTACAGGTGAGCATTAAA, ATGAACTTACAGGTGAGCATGCA); Flow, Immunoblot, Immunofluorescence, Immunohistochemistry, Microarray, qRT-PCR, Western blot (site CUGAGUUUUUCACAUGCAUUAAC, AUGAACUUACAGGUGAGCAUUAA); Luciferase reporter assay, qRT-PCR, Western blot; Luciferase reporter assay (site UUUCUUUGCAUAAAAAGCAUUAG, UUUCUUUGCAUAAAAAGTACCGG); Luciferase reporter assay (site AGCATTA, TCGGTGT); Luciferase reporter assay (site AGCAUUA, CTACCCG); qRT-PCR, Luciferase reporter assay, Western blot, Flow, Immunoblot, Immunofluorescence, Immunohistochemistry, Microarray, Other, Proteomics; qRT-PCR, Luciferase reporter assay, Western blot, Flow, Immunoblot, Immunofluorescence, Immunohistochemistry, Microarray, Other, Proteomics (site AACUUACAGGUGAGCAUUAA); PMID 20371610, 21304824, 23970205, 27091996, 28006785, 28401267, 20584899, 33742606
- FYRD1: ChIP-seq, Western blot, Luciferase reporter assay; PMID 26497687
- GATM: Reporter assay;Other; PMID 20584899, 18668040
- GCSAM (germinal center associated signaling and motility): Luciferase reporter assay, Western blot; PMID 22096245
- GPM6B: Reporter assay; PMID 20680360
- HBP1: Reporter assay;Other; Luciferase reporter assay, qRT-PCR, Western blot; PMID 20584899, 24675724
- HIF1A: qRT-PCR, Immunohistochemistry, Western blot; PMID 25143000, 33062603
- HIVEP2: Luciferase reporter assay (site AUGAUAGUACCGUAAAGCAUUAAA); Luciferase reporter assay, qRT-PCR, Western blot (site AUGAUAGUACCGUAAAGCAUUAA); Reporter assay;Other; PMID 18367535, 20427544, 20584899
- HOMEZ: ChIP-seq, Luciferase reporter assay, Western blot; PMID 26497687
- IFNGR1: Flow, Luciferase reporter assay, Northern blot (site ACATACTTTTTTATGGAGCATTACTTA); PMID 19877012
- IFT38: Reporter assay;Other; PMID 20584899
- IKBKE: qRT-PCR, Western blot; Luciferase reporter assay; Luciferase reporter assay, Western blot; Immunofluorescence, Immunohistochemistry, Luciferase reporter assay, qRT-PCR, Western blot (site AUCCUGAAGCAUUAG, AUGUCGCCAGCAUUAC); qRT-PCR, Western blot, Luciferase reporter assay, Other, Proteomics, Immunofluorescence, Immunohistochemistry; PMID 18753206, 19177201, 24151514, 26934326, 20026422, 32309217
- IL13RA1 (interleukin 13 receptor subunit alpha 1): Luciferase reporter assay (site ACCUCUGCUACUCAAGUAGCAUUUA, UUCCAUGUGAGGGUUUUCAGCAUUGA); PMID 21097505
- IL17RB: Reporter assay;Other; PMID 20584899
- INPP5D: qRT-PCR, Luciferase reporter assay, Western blot (site GUUCGGAGGGGUGAAAGCAUUAA, GUUCGGAGGGGUGAAAGCAGGGA); Luciferase reporter assay, Western blot, Reporter assay (site GUUCGGAGGGGUGAAAGCAUUAA); Luciferase reporter assay, Reporter assay;Western blot;qRT-PCR;Other; GFP reporter assay, Luciferase reporter assay, Northern blot, qRT-PCR, Western blot; Immunohistochemistry, In situ hybridization, Luciferase reporter assay, qRT-PCR, Western blot (site CGGUGUGUGUUCGGAGGGGUGAAAGCAUUAAGAAG); EMSA, Flow, Luciferase reporter assay, qRT-PCR, Western blot; qRT-PCR, Luciferase reporter assay, Western blot, GFP reporter assay, Northern blot, Reporter assay, Reporter assay;Western blot;qRT-PCR;Other, Other, Immunohistochemistry, In situ hybridization; PMID 19890474, 20041145, 19359473, 19641183, 24522920, 25971362, 20144731, 20029422
- INPP5F: Reporter assay;Other; PMID 20584899
- INTS6: Reporter assay;Other; PMID 20584899
- JADE1: Luciferase reporter assay, Reporter assay;Other, HITS-CLIP; PMID 22473208, 17881434
- JARID2: qRT-PCR, Luciferase reporter assay (site AUUUUGUUUUAGCAUUAA); Luciferase reporter assay (site uagagaacuaauuuuguuuuagcauuaaacuguu, uuugacaccuucacaagucagcauuaaucuuuc); Reporter assay;Other; In situ hybridization, Luciferase reporter assay; ChIP-seq, Luciferase reporter assay, Western blot; PMID 19759154, 23185331, 20584899, 25097177, 26497687
- JCHAIN: Reporter assay;Other, HITS-CLIP; PMID 22473208, 20584899
- JUN: Luciferase reporter assay, qRT-PCR, Western blot (site ACAUUCGAUCUCAUUCAGUAUUAAAGG); PMID 22508041
- KBTBD2 (kelch repeat and BTB domain containing 2): Reporter assay;Other; PMID 20584899
- KDM3A: In situ hybridization, Luciferase reporter assay, qRT-PCR, Western blot, Immunohistochemistry, Microarray (site GUAUGGCAUAGGACUGGCAUUAU, AAGUGUUAAGCAUUUUGCAUUAA); PMID 21541331
- KLHL5: Reporter assay;Other; PMID 20584899
- LCORL: Reporter assay;Other; PMID 20584899
- LDOC1: Luciferase reporter assay, Reporter assay;Other (site AGCAUUA); PMID 17881434
- LNX2: Reporter assay;Other; PMID 20584899
- LRIF1: Reporter assay;Other; PMID 20584899
- LRRC59: Reporter assay;Other; PMID 20584899
- MAFB (MAF bZIP transcription factor B): Luciferase reporter assay, qRT-PCR (site AAAUACAAAAAAUCUGCAUUAAA, AAAUACAAAAAAUCUCGUAAUAA); PMID 22797699
- MAP3K10: Luciferase reporter assay; Reporter assay;Other; PMID 23189122, 20584899
- MAP3K14: Reporter assay; PMID 20584899
- MAPK13 (mitogen-activated protein kinase 13): Luciferase reporter assay; PMID 25535908
- MAPK14: Luciferase reporter assay; PMID 25535908
- MARF1: Reporter assay;Other; Reporter assay;Other, HITS-CLIP; PMID 20584899, 22473208
- MASTL: Reporter assay;Other; PMID 18668040
- MATR3: Luciferase reporter assay, Reporter assay;Other (site AGCAUUA); PMID 17881434
- MBNL3: Reporter assay;Other; PMID 20584899
- MCM8: Reporter assay;Other; PMID 20584899
- MECP2: Immunohistochemistry, Luciferase reporter assay, qRT-PCR, Western blot (site CUGAGAUGCCUGGUGAGCAUUAC, UCUUCCAAAGCAGAGAGCAUUAU); Luciferase reporter assay, qRT-PCR, Microarray; Immunohistochemistry, Luciferase reporter assay, qRT-PCR, Western blot, Microarray, Other; PMID 19897480, 20388499, 32507875
- MEF2A: Reporter assay;Other; PMID 20584899
- MEIS1 (Meis homeobox 1): Luciferase reporter assay, qRT-PCR, Western blot (site UGCAGGAUUUUUAGAGCAUUAAA); PMID 18950466
- MEP1A: Luciferase reporter assay, Western blotting, Immunohistochemistry (IHC), Immunofluorescence; PMID 31877411
- MITF: Luciferase reporter assay (site AUUGAUAACCAUAGCAUUAAUAC); Luciferase reporter assay (site AGAUUGAUAACCA-UAGCAUUAA, AAAUUAAUAAACA-AAATAAUAA); PMID 22771905, 25853464
- MLH1: Luciferase reporter assay, Western blot, Northern blot (site ACCCCUUCUGAUUGACAA, UUCUCUGUAUUCCGAUACAAAGUGUUGU); Immunohistochemistry, Luciferase reporter assay, qRT-PCR, Western blot; PMID 20351277, 23715647
- MMP16: Immunohistochemistry, Luciferase reporter assay, qRT-PCR, Western blot, Zymography; PMID 22348515
- MORC3: Reporter assay;Other; PMID 20584899
- MRPL18 (mitochondrial ribosomal protein L18): Reporter assay;Other; PMID 20584899
- MRPS27: Reporter assay;Other; PMID 20584899
- MSH2: Luciferase reporter assay, Western blot, Northern blot (site AACCCUUUUUCCAUAGUGUUAA); PMID 20351277
- MSH6: Luciferase reporter assay, Western blot, Northern blot (site UGCGCCUAGGACAUAGGCAU); PMID 20351277
- MXI1: Luciferase reporter assay, qRT-PCR, Western blot (site UCAUCUAUUUUGAUGCAGCAUUUG, CUCAUGGCCUUCGCUUGCAUUAU); PMID 24376632
- MYB: Immunohistochemistry, Luciferase reporter assay, Northern blot, qRT-PCR, Western blot; Reporter assay; PMID 21062812, 20680360
- MYBL1: Reporter assay;Other; PMID 20584899, 18668040
- MYC: Luciferase reporter assay, qRT-PCR, Western blot; PMID 24969405
- MYD88: Western blot; Other, Western blot; PMID 21030878, 20219467
- MYLK: Luciferase reporter assay, qRT-PCR, Western blot; Other, Luciferase reporter assay, qRT-PCR, Western blot; PMID 24486510, 20584899
- MYO10: Luciferase reporter assay, qRT-PCR, Western blot (site AAUCAUGGUUUCAUGAGCAUUAA); PMID 20427544
- NARS1 (asparaginyl-tRNA synthetase 1): Reporter assay;Other; PMID 20584899
- NFE2L2: Luciferase reporter assay, qRT-PCR; PMID 33235064
- NFKB1: Immunofluorescence, Immunohistochemistry, Luciferase reporter assay, qRT-PCR, Western blot (site AGGUGCUUAAGCAGAAGCAUUAA, AGGUGCUUAAGCAGACUGUCGAA); Proteomics, Immunofluorescence, Immunohistochemistry, Luciferase reporter assay, qRT-PCR, Western blot; PMID 26934326, 31739406
- NKX3-1: Western blot; Other, Western blot; PMID 24282594, 20584899
- NOS2: Luciferase reporter assay, qRT-PCR, Western blotting; PMID 33318876
- NOS3: Luciferase reporter assay, qRT-PCR, Western blot (site AGGCUGCAAGGAUUCAGCAUUAUUCCUCCA, CAAGGAUUCACGUAAAUUCCUCCA); Luciferase reporter assay, Western blotting, qRT-PCR (site TTGAC TTT TT T----T TAGCATAAA); PMID 23108656, 36866732
- NR1H3: Luciferase reporter assay, qRT-PCR, Western blot; PMID 27746237
- NSD3: Reporter assay;Other; PMID 21030878
- OLR1: Western blot; PMID 21030878
- PAK2: Reporter assay;Other; PMID 20584899
- PALD1 (phosphatase domain containing paladin 1): Reporter assay;Other; Other, Reporter assay;Other; PMID 20584899, 18262046
- PALS1: Reporter assay;Other; PMID 20584899
- PCDH9: Reporter assay;Other; PMID 20584899
- PDLIM5 (PDZ and LIM domain 5): Western blot; PMID 20584899
- PEBP1 (phosphatidylethanolamine binding protein 1): Proteomics, luciferasereporterassay, westernblotting, qrt-pcr (site GAGUUGCUGAAUGUUGCAUUAAU); PMID 32580736
- PHC2: Reporter assay;Other; PMID 20584899
- PHF14: Reporter assay;Other; PMID 20584899
- PICALM: Reporter assay;Other; PMID 20584899
- PIK3R1: Luciferase reporter assay, qRT-PCR, Western blot (site UUGUCACCAUGAGAUAGCAUUAGCUGCCC); PMID 22609116
- PKIA (cAMP-dependent protein kinase inhibitor alpha): ChIP-seq, Immunoblot, Luciferase reporter assay, qRT-PCR; PMID 22473996
- PKN2: Reporter assay;Other; PMID 20584899
- PRKAR1A: Reporter assay;Other; PMID 20584899
- PSIP1: Flow, Luciferase reporter assay, Microarray, qRT-PCR, Western blot; ChIP-seq, Luciferase reporter assay, Western blot; PMID 23028330, 26497687
- PTEN: Luciferase reporter assay, qRT-PCR, Western blot; Immunohistochemistry, Luciferase reporter assay, qRT-PCR, Western blot; PMID 27811366, 28132399
- RAB11FIP2: Reporter assay;Other; PMID 20584899
- RAD51 (RAD51 recombinase): Flow, Immunofluorescence, Immunohistochemistry, Luciferase reporter assay, qRT-PCR, Western blot (site AACCCAUUUCACGGUUAGAGCAG, GCCUUAGGAAUGACUUGGGUUUAAC); PMID 24616504
- RAPGEF2: Reporter assay;Other; PMID 20584899
- RASSF4: Luciferase reporter assay, Western blotting, Immunohistochemistry (IHC), qRT-PCR, Flow cytometry (site CACCCCGAGUCACAGAAUCUUAGCAUC); PMID 33889514
- RHOA: Luciferase reporter assay, Western blot, qRT-PCR (site AGCCAACTATGATTATTAA, ATCCTCAAAGAAAGTGTATTGG); PMID 18794355
- RNF123: ELISA, Luciferase reporter assay, qRT-PCR, Western blot (site AGCATTAA); Immunofluorescence, Immunohistochemistry, Next Generation Sequencing (NGS), qRT-PCR, Western blot, Reverse-phase protein array (site GCCACAGUGAGCAUUAA, GCCACAGUGAGCAAAAA); PMID 21355095, 28389511
- RPTOR: Luciferase reporter assay, Western blot; PMID 27284727
- RUNX2: Luciferase reporter assay, qRT-PCR, Western blot (site UACAUGGAAACACGAAGCAUUAG); PMID 20427544
- SAMHD1: Flow, Luciferase reporter assay, qRT-PCR, Western blot; PMID 25890101
- SAP30L: Reporter assay;Other; PMID 20584899
- SDCBP: Immunocytochemistry, Immunohistochemistry, In situ hybridization, Luciferase reporter assay, Microarray, qRT-PCR, Western blot; PMID 24604078
- SECISBP2: Reporter assay;Other; PMID 20584899
- SEL1L: Luciferase reporter assay, qRT-PCR, Western blot; PMID 23661430
- SH3PXD2A: Luciferase reporter assay, qRT-PCR (site GGAAAUUUCACACUGGCAUUAAC, GGAAAUUAGUGACUGCGUAAUAC); PMID 22797699
- SHANK2: Luciferase reporter assay, qRT-PCR (site GUUAUUGAACAAGCAAGCAUUAU, AUCAUGAGAUGAAUGAGCAUUAC); PMID 22797699
- SKI: Immunohistochemistry, Luciferase reporter assay, Northern blot, qRT-PCR, Western blot (site gcauuggaacaaaagAGCAUUAu); Luciferase reporter assay (site GCAUUGGAACAAAAGAGCAUUAU); PMID 21062812, 21466664
- SMAD1 (SMAD family member 1): Luciferase reporter assay, qRT-PCR, Western blot (site GUUGGGCAGAAGUUUAGCAUUAA); PMID 20427544
- SMAD2: Luciferase reporter assay, qRT-PCR, Western blot, Reporter assay;Western blot (site AUGGCAUUAA, CCUAGCAUUAA); Reporter assay;Other; qRT-PCR, Western blot, Luciferase reporter assay (site UUUUUUUCUCUGAUGGCAUUAAC, GUGGACAGUUUUCCUAGCAUUAA); Luciferase reporter assay, qRT-PCR, Western blot, Other, Reporter assay;Western blot, Reporter assay;Other, HITS-CLIP; Luciferase reporter assay, Western blotting, qRT-PCR (site GUGGACAGUUUUCCUAGCAUUAA); PMID 21036908, 20584899, 22426647, 32507875, 18668040, 37274158
- SMAD5: Luciferase reporter assay (site ACUCUAUUUUUGACAUGCAUUAAU, UCAAAAUCUGUCAUAAGCAUUAC); immunoblot, Luciferase reporter assay, qRT-PCR, Western blot (site TTACTCAAAATCTGTCATAAGCATTACTTTATA, GCAAGAACTCTATTTTTGACATGCATTAATCTTTTAT); Luciferase reporter assay, qRT-PCR, Western blot (site UCAAAAUCUGUCAUAAGCAUUAC); PMID 18367535, 20133617, 20427544
- SMARCA4: Reporter assay;Other; qRT-PCR, Western blot; PMID 20584899, 28251496
- SOCS1: qRT-PCR, Luciferase reporter assay, Western blot (site CGCCGUGCACGCAGCAUUAA); ELISA, Luciferase reporter assay, qRT-PCR, Western blot; Luciferase reporter assay, qRT-PCR, Western blot (site CGCCGUGCACGCAGCAUUAA, CGCCGUGCACGCAGCGGGAA); Luciferase reporter assay (site GCCGUGCACGCAGCAUUAACUG); Luciferase reporter assay, qRT-PCR, Western blot (site GCGCCCUGUCGC AGCAUUA); ELISA, Immunoprecipitaion, Luciferase reporter assay, Microarray, Northern blot, qRT-PCR, Western blot; Western blot (site GCCCGCCGUGCACGC--AGCAUUAA); qRT-PCR, Western blot (site AGCAUUA); ELISA, qRT-PCR, Western blot (site cgCCGTGCACGCAGCATTAa); Luciferase reporter assay, qRT-PCR, Western blot (site AGCAUUA); qRT-PCR, Luciferase reporter assay, Western blot, ELISA, Other, Proteomics, HITS-CLIP, Immunoprecipitaion, Microarray, Northern blot; PMID 20354188, 21355095, 22387553, 22771905, 24351865, 23436936, 27470349, 25998827, 27817193, 27811366, 19144316
